SOX9 (SRY-box transcription factor 9)
Homo sapiens, CollecTRI

Content: signed transcription factor to target gene interactions collected from curated and text-mined resources

Activated targets (86):
- ITGA10 (integrin subunit alpha 10): ExTRI, NTNU curated (sign from the factor's usual mode); PMID 16684505
- SOX2 (SRY-box transcription factor 2): ExTRI, NTNU curated (sign from the factor's usual mode); PMID 16077994
- GAS7 (growth arrest specific 7): GEREDB; PMID 18455446
- COL11A2 (collagen type XI alpha 2 chain): ExTRI, GEREDB, NTNU curated, SIGNOR, TRRUST; PMID 10980415, 12783851, 15694126, 20940257
- BMI1 (BMI1 proto-oncogene, polycomb ring finger): Pavlidis2021; PMID 22246670
- PTHLH (parathyroid hormone like hormone): ExTRI, GEREDB, NTNU curated; PMID 19759178
- HES1 (hes family bHLH transcription factor 1): ExTRI, NTNU curated, Pavlidis2021, TRRUST; PMID 17267606, 19322650
- MYOCD (myocardin): ExTRI, NTNU curated (sign from the factor's usual mode); PMID 23671695
- LXN (latexin): GEREDB; PMID 19059214
- HAND2 (heart and neural crest derivatives expressed 2): Pavlidis2021; PMID 26525672
- GLI2 (GLI family zinc finger 2): GEREDB; PMID 19759178
- CEACAM1 (CEA cell adhesion molecule 1): ExTRI, NTNU curated, TRRUST; PMID 18794798, 22209504
- PITX2 (paired like homeodomain 2): Pavlidis2021; PMID 26525672
- RPE65 (retinoid isomerohydrolase RPE65): ExTRI, NTNU curated (sign from the factor's usual mode); PMID 24634209
- ADAM17 (ADAM metallopeptidase domain 17): ExTRI, NTNU curated; PMID 23548270
- SRY (sex determining region Y): ExTRI, NTNU curated; PMID 12203914
- VNN1 (vanin 1): ExTRI, NTNU curated, Pavlidis2021; PMID 15590666
- SNAI2 (snail family transcriptional repressor 2): ExTRI, GEREDB, NTNU curated, Pavlidis2021; PMID 16510505
- MECOM (MDS1 and EVI1 complex locus): Pavlidis2021; PMID 26525672
- SOX9 (SRY-box transcription factor 9): ExTRI, NTNU curated; PMID 11606049, 21412441
- TCF21 (transcription factor 21): ExTRI, NTNU curated (sign from the factor's usual mode); PMID 21637323
- COL4A2 (collagen type IV alpha 2 chain): ExTRI, GEREDB, NTNU curated; PMID 17525254
- DMBT1 (deleted in malignant brain tumors 1): GEREDB; PMID 20138038
- NWD1 (NACHT and WD repeat domain containing 1): GOA; PMID 24681825
- SF1 (splicing factor 1): TRRUST (sign from the factor's usual mode); PMID 12837698
- CATSPER1 (cation channel sperm associated 1): ExTRI, NTNU curated; PMID 25101494
- MIR140 (microRNA 140): ExTRI, NTNU curated; PMID 22547066
- KLF4 (KLF transcription factor 4): TRRUST (sign from the factor's usual mode); PMID 18977346
- ACAN (aggrecan): ExTRI, GEREDB, NTNU curated; PMID 10753864, 10980415, 12681949, 20940257, 22820679
- BAG1 (BAG cochaperone 1): ExTRI, GEREDB, NTNU curated (sign from the factor's usual mode); PMID 17950682
- COMP (cartilage oligomeric matrix protein): ExTRI, NTNU curated, Pavlidis2021; PMID 17485346
- CDH2 (cadherin 2): ExTRI, NTNU curated; PMID 11514554
- CDH5 (cadherin 5): GEREDB (sign from the factor's usual mode); PMID 18628953
- RLBP1 (retinaldehyde binding protein 1): ExTRI, NTNU curated (sign from the factor's usual mode); PMID 24634209
- IGFBP4 (insulin like growth factor binding protein 4): ExTRI, NTNU curated; PMID 23660500
- FURIN (furin, paired basic amino acid cleaving enzyme): ExTRI, NTNU curated, Pavlidis2021; PMID 17360815
- TUBB3 (tubulin beta 3 class III): ExTRI, NTNU curated; PMID 24661907
- TYR (tyrosinase): GEREDB, TRRUST (sign from the factor's usual mode); PMID 17702866
- COL2A1 (collagen type II alpha 1 chain): ExTRI, GEREDB, GOA, NTNU curated, Pavlidis2021, SIGNOR, TRRUST; PMID 10825206, 10980415, 12713737, 12732631, 12935820, 15623506, 18390577, 18636947, 18677406, 18759300, 20039424, 20529846 and 9 more
- MITF (melanocyte inducing transcription factor): GEREDB, TRRUST; PMID 17702866
- AMH (anti-Mullerian hormone): ExTRI, NTNU curated, TRRUST; PMID 11097782, 11259267, 12732652, 14689607, 21187121, 24705165, 9707325, 9774680
- NR5A1 (nuclear receptor subfamily 5 group A member 1): TRRUST; PMID 11875113, 24591553
- NFIA (nuclear factor I A): Pavlidis2021; PMID 26525672
- MAPK1 (mitogen-activated protein kinase 1): NTNU curated (sign from the factor's usual mode); PMID 11514554
- CYP26B1 (cytochrome P450 family 26 subfamily B member 1): ExTRI, NTNU curated; PMID 21757499
- TWIST1 (twist family bHLH transcription factor 1): Pavlidis2021; PMID 26525672
- CBLN4 (cerebellin 4 precursor): ExTRI, GEREDB, NTNU curated; PMID 19211811
- INS (insulin): ExTRI, NTNU curated; PMID 21983268
- BEST1 (bestrophin 1): ExTRI, GEREDB, NTNU curated, Pavlidis2021, SIGNOR, TRRUST; PMID 20530484
- SOX10 (SRY-box transcription factor 10): ExTRI, NTNU curated, TRRUST (sign from the factor's usual mode); PMID 15896776, 18950534
- HAPLN1 (hyaluronan and proteoglycan link protein 1): ExTRI, NTNU curated (sign from the factor's usual mode); PMID 23468913
- PDX1 (pancreatic and duodenal homeobox 1): ExTRI, NTNU curated, Pavlidis2021; PMID 20448145, 21829703
- TFAP2E (transcription factor AP-2 epsilon): ExTRI, NTNU curated; PMID 19476490
- NTF3 (neurotrophin 3): ExTRI, NTNU curated; PMID 21508350
- SOX4 (SRY-box transcription factor 4): Pavlidis2021; PMID 26525672
- EPYC (epiphycan): ExTRI, NTNU curated (sign from the factor's usual mode); PMID 10330124
- PHEX (phosphate regulating endopeptidase X-linked): GEREDB; PMID 11517178
- DCC (DCC netrin 1 receptor): SIGNOR, TRRUST; PMID 19745029
- GJB6 (gap junction protein beta 6): Pavlidis2021 (sign from the factor's usual mode); PMID 21571253
- XPO4 (exportin 4): ExTRI, NTNU curated (sign from the factor's usual mode); PMID 21991335
- COL9A1 (collagen type IX alpha 1 chain): ExTRI, NTNU curated; PMID 12399468, 17264118
- ETV2 (ETS variant transcription factor 2): ExTRI, NTNU curated; PMID 22613723
- CDK4 (cyclin dependent kinase 4): TRRUST (sign from the factor's usual mode); PMID 20651055
- COL1A2 (collagen type I alpha 2 chain): TFactS; PMID 19828133
- MATN1 (matrilin 1): ExTRI, NTNU curated; PMID 23860260
- PIK3CA (phosphatidylinositol-4,5-bisphosphate 3-kinase catalytic subunit alpha): Pavlidis2021; PMID 21367821
- NKX3-2 (NK3 homeobox 2): ExTRI, NTNU curated, TFactS; PMID 19306868
- HPGDS (hematopoietic prostaglandin D synthase): ExTRI, NTNU curated; PMID 17277314
- TBX20 (T-box transcription factor 20): Pavlidis2021; PMID 26525672
- MIA (MIA SH3 domain containing): ExTRI, NTNU curated, Pavlidis2021, TRRUST; PMID 10320524, 12783851, 15722556, 23727861
- RGR (retinal G protein coupled receptor): DoRothEA-A, ExTRI, NTNU curated; PMID 24634209
- NES (nestin): ExTRI, GEREDB, NTNU curated, TRRUST; PMID 18923447, 19845757
- BTN1A1 (butyrophilin subfamily 1 member A1): Pavlidis2021; PMID 26525672
- CDKN1A (cyclin dependent kinase inhibitor 1A): ExTRI, GEREDB, NTNU curated, Pavlidis2021, SIGNOR, TRRUST; PMID 11514554, 19273910, 20651055
- COL9A2 (collagen type IX alpha 2 chain): ExTRI, GEREDB, NTNU curated, SIGNOR; PMID 10980415
- NEUROG3 (neurogenin 3): GEREDB, NTNU curated; PMID 17563382, 21829703, 22675211
- DCT (dopachrome tautomerase): GEREDB, TRRUST (sign from the factor's usual mode); PMID 17702866
- MAPK3 (mitogen-activated protein kinase 3): ExTRI, GEREDB, NTNU curated (sign from the factor's usual mode); PMID 11514554
- SHH (sonic hedgehog signaling molecule): TRRUST (sign from the factor's usual mode); PMID 20569257
- PRELP (proline and arginine rich end leucine rich repeat protein): Pavlidis2021; PMID 26525672
- LEF1 (lymphoid enhancer binding factor 1): Pavlidis2021; PMID 26525672
- BCL2 (BCL2 apoptosis regulator): GEREDB (sign from the factor's usual mode); PMID 15975921
- AR (androgen receptor): ExTRI, GEREDB, NTNU curated, TRRUST; PMID 17234760
- CCND1 (cyclin D1): ExTRI, NTNU curated (sign from the factor's usual mode); PMID 19725955
- FGF9 (fibroblast growth factor 9): GEREDB; PMID 16700629
- RXFP2 (relaxin family peptide receptor 2): ExTRI, NTNU curated, TRRUST; PMID 19416188

Repressed targets (20):
- BHLHE40 (basic helix-loop-helix family member e40): Pavlidis2021; PMID 26525672
- CCN2 (cellular communication network factor 2): ExTRI, GEREDB, NTNU curated, Pavlidis2021; PMID 20571031, 23631855
- CDX2 (caudal type homeobox 2): ExTRI, GEREDB, NTNU curated, SIGNOR; PMID 15240568
- CEBPB (CCAAT enhancer binding protein beta): ExTRI, NTNU curated, SIGNOR; PMID 19254573, 21862616
- CEBPD (CCAAT enhancer binding protein delta): ExTRI, NTNU curated, SIGNOR; PMID 19254573, 21862616
- CLDN7 (claudin 7): ExTRI, NTNU curated; PMID 18519685
- COL10A1 (collagen type X alpha 1 chain): ExTRI, GEREDB, NTNU curated; PMID 19306868
- CTNNB1 (catenin beta 1): ExTRI, NTNU curated; PMID 22523547
- FOS (Fos proto-oncogene, AP-1 transcription factor subunit): Pavlidis2021; PMID 26525672
- GCG (glucagon): ExTRI, NTNU curated; PMID 21983268
- JUNB (JunB proto-oncogene, AP-1 transcription factor subunit): Pavlidis2021; PMID 26525672
- MUC2 (mucin 2, oligomeric mucus/gel-forming): ExTRI, NTNU curated; PMID 15240568
- PAX3 (paired box 3): ExTRI, NTNU curated; PMID 22768305
- POU3F2 (POU class 3 homeobox 2): TRRUST; PMID 15896776
- PRAME (PRAME nuclear receptor transcriptional regulator): GEREDB, SIGNOR, TRRUST; PMID 19273910
- RUNX2 (RUNX family transcription factor 2): ExTRI, GEREDB, NTNU curated; PMID 19306868, 20593410
- SGCA (sarcoglycan alpha): ExTRI, GEREDB, NTNU curated, Pavlidis2021; PMID 19729026, 25091331
- SLC6A19 (solute carrier family 6 member 19): ExTRI, NTNU curated; PMID 24121511
- SPP1 (secreted phosphoprotein 1): ExTRI, NTNU curated; PMID 22046352
- VEGFA (vascular endothelial growth factor A): ExTRI, NTNU curated; PMID 20179096
